MNXR96311: Cobalamin biosynthesis

Reaction: FMNH2 (MNXM1107623) + O2 (MNXM735438) + H2O (WATER) = urea (MNXM117) + 1,2-Dioxopropanoic acid (MNXM148580) + 5,6-dimethylbenzimidazole (MNXM1531) + D-erythrose 4-phosphate (MNXM258)
Not balanced or not checked.
Compounds:
- FMNH2 (MNXM1107623; chebi:57618), C17H21N4O9P, charge -2, SMILES CC1=C(C)C=C2C(=C1)NC1=C(NC(=O)NC1=O)N2C[C@H](O)[C@H](O)[C@H](O)COP(=O)([O-])[O-]
- O2 (MNXM735438; chebi:15379), O2, charge 0, SMILES O=O
- H2O (WATER; mnx:WATER), H2O, charge 0, SMILES [H]O[H]
- urea (MNXM117; chebi:16199), CH4N2O, charge 0, SMILES [H]N([H])C(=O)N([H])[H]
- 1,2-Dioxopropanoic acid (MNXM148580; biggM:doxopa)
- 5,6-dimethylbenzimidazole (MNXM1531; chebi:15890), C9H10N2, charge 0, SMILES CC1=C(C)C=C2NC=NC2=C1
- D-erythrose 4-phosphate (MNXM258; chebi:16897), C4H7O7P, charge -2, SMILES O=C[C@H](O)[C@H](O)COP(=O)([O-])[O-]

The same reaction in each source database:
- BiGG BLUB (Cobalamin biosynthesis): 5,6-Dimethylbenzimidazole + D-Erythrose 4-phosphate + Urea CH4N2O + 1,2-Dioxopropanoic acid = Reduced FMN + H2O H2O + O2 O2
